Retrospective analysis of endocrine disease in sphingosine-1-phosphate lyase insufficiency: case series and literature review
A retrospective analysis of endocrine disease in sphingosine-1-phosphate lyase insufficiency: case series and literature review. Avinaash Maharaj, et al. Endocr Connect. 2022 Aug 1;11(8):e220250. PMC9346324, F2

Overview of sphingolipid metabolism. Sphingolipid metabolism begins with a common entry point and exit via a single degradative pathway. SPT, serine palmitoyl transferase; KDHSR, ketodihydrosphingosine reductase; CERS, ceramide synthase; DES, dihydroceramide desaturase; SMase, sphingomylinease; SMS, sphingomyelin synthase; CK, ceramide kinase; C1PP, ceramide-1-phosphate phosphatase; CDase, ceramidase; SK, sphingosine kinase; SPPase, sphingosine-1-phosphate phosphatase; SGPL1, sphingosine-1-phosphate lyase.

Candidate Homo sapiens genes, from OCR of the figure and alias matching: SMS, PC, CERS6, CERS2, CERS3, CERS1, CERS4, CERS5
